Gcm1 (MGI:MGI:108045)
Organism: Mus musculus
Type: Gene Ontology causal activity model

Annotated activities:
- Gcm1 has DNA binding [PMID 12297286]
- Gcm1 has DNA-binding transcription factor activity [PMID 12297286]
- Gcm1 has DNA-binding transcription factor activity, RNA polymerase II-specific [PMID 27917469]
- Gcm1 acts causally upstream of or within branching involved in labyrinthine layer morphogenesis [PMID 10888880]
- Gcm1 acts causally upstream of or within astrocyte fate commitment (occurs in brain; results in commitment to astrocyte) [PMID 14573516]
- Gcm1 acts causally upstream of or within positive regulation of DNA-templated transcription [PMID 27917469]
- Gcm1 acts causally upstream of or within positive regulation of transcription by RNA polymerase II (input Fzd5) [PMID 23610556]
- Gcm1 acts causally upstream of or within cell differentiation involved in embryonic placenta development [PMID 10888880]
- Gcm1 acts causally upstream of or within regulation of DNA-templated transcription [GO_REF:0000008]
- Gcm1 acts causally upstream of or within positive regulation of syncytium formation by plasma membrane fusion [PMID 21558372]
- PR:000035886 acts causally upstream of or within positive regulation of syncytium formation by plasma membrane fusion [PMID 21558372]
- Gcm1 has protein binding; input Crebbp [PMID 21558372]
- Gcm1 has transcription factor binding [GO_REF:0000008]
- Gcm1 has zinc ion binding [PMID 12297286]
Other statements:
- Gcm1 (located in nucleus (part of fibroblast)) [PMID 14573516]
- Gcm1 (part of transcription regulator complex) [GO_REF:0000008]